CHMP7 (CHMP family, member 7)
Signalling relations curated in SPIKE. Organism: Homo sapiens.

Interacts with: PAFAH1B3 (IP) [PMID 16189514]